Methylglyoxal degradation in Pseudomonas syringae pv. syringae (strain B728a)

Class: Secondary metabolite metabolism

Sub-pathway: (R)-lactate from methylglyoxal
Step 2 of 2: Hydroxyacylglutathione hydrolase, gene gloB (Psyr_1761), UniProt Q4ZVL3, EC 3.1.2.6
  an S-(2-hydroxyacyl)glutathione + H2O = a 2-hydroxy carboxylate + glutathione + H(+) [RHEA:21864]
  Cofactors: Zn(2+)
  Evidence for the pathway: by sequence model
